A KEGG ortholog group

Diseases:
* Ehlers-Danlos syndrome (H00802)

Functional classification:
* KEGG Orthology (KO) > Not Included in Pathway or Brite > Unclassified: signaling and cellular processes > Signaling proteins

Name of this ortholog: adipocyte enhancer-binding protein 1
KEGG ortholog K21392
Symbol: AEBP1

Genes in model organisms:
* Homo sapiens (human): AEBP1
* Mus musculus (house mouse): Aebp1
* Rattus norvegicus (rat): Aebp1
* Danio rerio (zebrafish): aebp1b, aebp1a

References:
* He GP et al. A eukaryotic transcriptional repressor with carboxypeptidase activity. Nature 378:92-6 (1995) PMID:7477299
